The PI3K pathway is the evolutionary conserved signalling pathway to ensure that growth and development is synchronised to the appropriate metabolic conditions: energy and substrate requiring processes only proceed when a ‘fed state’ is indicated
Epithelial cancers in the post-genomic era: should we reconsider our lifestyle?. Jeff M. P. Holly, et al. Cancer Metastasis Rev. 2013;32(3-4):673-705. PMC3843373, Fig. 4

a The PI3K pathway is the evolutionary conserved signalling pathway to ensure that growth and development is synchronised to the appropriate metabolic conditions: energy and substrate requiring processes only proceed when a ‘fed state’ is indicated. In metazoans, the insulin/IGF receptor modulates the activity of the PI3K pathway according to social signals indicating metabolic status throughout the organism. Growth and development is regulated, along with nutrient partitioning, and appropriate signals from the extracellular matrix (ECM) that are integrated via integrin receptors that associate with the insulin/IGF receptors in the cell membrane. b Perturbed metabolism and insulin/IGF activity can reprogram cell behaviour via modifying FOXO transcription factors: promoting epithelial mesenchymal transition and activating developmental cell programs resulting in cells adopting a metastatic phenotype. Mutations in the PI3K pathway and loss of PTEN can result in constitutive activation of the pathway promoting more autonomous control, less dependent on external signals, and further promotes progression and metastasis

Text mining of the figure suggests these Homo sapiens genes: PTEN, MTOR, BAD
